MNXR200222: fumarate reductase (cytochrome)

Reaction: 2 H(+) (MNXM1) + 2 a reduced c-type cytochrome (MNXM731959) + fumarate (MNXM737340) = 2 an oxidized c-type cytochrome (MNXM230) + succinate (MNXM25)
Mass and charge balanced.
Compounds:
- H(+) (MNXM1; mnx:PROTON), H, charge 1, SMILES [H+]
- a reduced c-type cytochrome (MNXM731959; metacycM:Cytochromes-C-Reduced), C34H32FeN4O4S2*2, charge -2, SMILES [*]SC(C)C1=C(C)C2=CC3=C(C(C)S[*])C(C)=C4C=C5C(C)=C(CCC(=O)[O-])C6=[N+]5[Fe-2]5(N7C(=CC1=[N+]25)C(C)=C(CCC(=O)[O-])C7=C6)N43
- fumarate (MNXM737340; chebi:29806), C4H2O4, charge -2, SMILES O=C([O-])/C=C/C(=O)[O-]
- an oxidized c-type cytochrome (MNXM230; metacycM:Cytochromes-C-Oxidized), C34H32FeN4O4S2*2, charge -1, SMILES [*]SC(C)C1=C(C)C2=CC3=C(C(C)S[*])C(C)=C4C=C5C(C)=C(CCC(=O)[O-])C6=[N+]5[Fe-]5(N7C(=CC1=[N+]25)C(C)=C(CCC(=O)[O-])C7=C6)N43
- succinate (MNXM25; chebi:30031), C4H4O4, charge -2, SMILES O=C([O-])CCC(=O)[O-]
EC numbers: 1.3.2.4 (fumarate reductase (cytochrome))

The same reaction in each source database:
- MetaCyc RXN-23709: succinate + 2 an oxidized c-type cytochrome <= fumarate + 2 a reduced c-type cytochrome + 2 H+
